Organism: Mycobacterium avium (strain 104)

Sub-pathway: L-methionine from L-homocysteine (MetE route)
Step 1 of 1: 5-methyltetrahydropteroyltriglutamate--homocysteine methyltransferase, gene metE (MAV_1262), UniProt A0QC69, EC 2.1.1.14
  5-methyltetrahydropteroyltri-L-glutamate + L-homocysteine = tetrahydropteroyltri-L-glutamate + L-methionine [RHEA:21196]
  Cofactors: Zn(2+)
  Function: Catalyzes the transfer of a methyl group from 5-methyltetrahydrofolate to homocysteine resulting in methionine formation.
  Evidence for the pathway: by sequence model

Sub-pathway: O-acetyl-L-homoserine from L-homoserine
Step 1 of 1: Homoserine O-acetyltransferase, gene metXA (MAV_4316), UniProt A0QKL5, EC 2.3.1.31
  L-homoserine + acetyl-CoA = O-acetyl-L-homoserine + CoA [RHEA:13701]
  Location: Cytoplasm
  Evidence for the pathway: by sequence model

Pathway: L-methionine biosynthesis via de novo pathway (amino-acid biosynthesis) in Mycobacterium avium (strain 104).
